Reactions and enzymes of one metabolic pathway
1. S-adenosyl-L-methionine + 3,5,7,8,3',4'-hexahydroxyflavone = S-adenosyl-L-homocysteine + 3,5,7,3',4'-pentahydroxy-8-methoxyflavone
   enzyme: 8-hydroxyquercetin 8-O-methyltransferase (EC 2.1.1.88)
   note: natural substrates
   ids: KEGG R04398; MetaCyc 2.1.1.88-RXN; BRENDA BR43928
2. UDP-glucose + gossypetin = UDP + gossypetin 7-O-beta-D-glucoside
   enzyme: flavonol 7-O-beta-glucosyltransferase (EC 2.4.1.237) [Arabidopsis thaliana UGT71C1, UGT71C4, UGT73B2, UGT74F1, UGT76E12, UGT89B1]
   note: natural substrates
   ids: MetaCyc RXN-15523; BRENDA BS371211
3. quercetin + NADPH + H+ + O2 = gossypetin + NADP+ + H2O
   enzyme: taxifolin 8-monooxygenase (EC 1.14.13.19);  (EC 1.14.99)
   note: natural substrates
   ids: MetaCyc RXN-15522; BRENDA BS462937
Gene names in square brackets are Swiss-Prot proteins with that EC number.

Pathway: gossypetin metabolism (MetaCyc pathway; reactions matched in BKMS-react)